malfilanol D biosynthetic gene cluster (FunBGCs FBGC00756)

Organism: Aspergillus ustus 3.3904
Core enzymes: TC (Class1)

Genes, in cluster order
- mfdS (XDL71825.1; 364 aa, +): terpene synthase MfdS

References: PMID 39073982, doi:10.1021/acs.orglett.4c02351